Pathway figure: Peripheral and central compensatory mechanisms for impaired vagus nerve function during peripheral immune activation
Paper: Peripheral and central compensatory mechanisms for impaired vagus nerve function during peripheral immune activation. Anna Kobrzycka, et al. J Neuroinflammation. 2019;16:150. PMC6642550, F9
Possible Homo sapiens genes, matched automatically to the figure's text: NTS, HPT, IL1B, IL18
Possible Mus musculus genes, matched automatically to the figure's text: Nts, da, Il1b, Il18

Caption: CNS (central nervous system), NTS (nucleus tractus solitarii), HPT (hypothalamus), PTG (pituitary gland), ADC (adrenal cortex), BBB (blood-brain barrier), CVO (circumventricular organs), GLU (glutamate), GABA (gamma-aminobutric acid), PGE2 (prostaglandin E2), Ach (acetylcholine), GCs (corticosteroids), IL-1β (interleukin 1β), IL-6 (interleukin 6), TNF-α (tumor necrosis factor α), upwards arrow (increase/green), downwards arrow (decrease/red), solid lines (afferent signaling), dotted lines (efferent signaling), gray lines (inactive pathways), black lines (active pathways). At physiological conditions (a), afferent vagal signaling provides an appropriate level of stimulating GLU within the NTS []. In the case of peripheral inflammation (b), the afferent of the vagus nerve is stimulated among others by IL-1β, that activating COX-2 and PGE2 synthesis in the presynaptic terminals of this fibers in within the NTS [, ]. PGE2 secreted by the vagus nerve stimulates other neurons in the NTS to secrete additional portions of GLU. This mechanism permits quick “detection” of peripheral inflammation and rapid “launching” of the HPA axis. This signal is also transmitted to the other CNS structures, resulting in specific changes in activity of neurotransmission systems, which, while remaining physiologically balanced, allows for a correct central reaction to the inflammation development. When inflammatory mediators reach the brain via the bloodstream (c), they stimulate vascular endothelial cells, tissue macrophages, and glial cells in the brain to release PGE2, which stimulates NTS cells to release GLU []. Glutamatergic information from the vagus nerve becomes unnecessary and could threaten to overstimulate (glutamate excitotoxicity, []), which is why it is limited by PGE2 acting on the EP3 receptors on the presynaptic membrane of the afferent endings of the vagus nerve []. It is possible that when afferent vagal signaling is absent (d), GLU concentration in the NTS may be chronically decreased. This could lead to disturbances in the functioning of major neurotransmitter systems. As demonstrated in our experiment, in some brain areas, serotonergic activity decreased. There was also a strong increase in extracellular dopamine metabolism likely secondary to a lack of glutamatergic stimulation of inhibitory GABAergic neurons. It is also possible that brain releases additional portions of the neurotransmitter (dopamine) into the synaptic cleft, to maintain the neural activity at an appropriate, physiological level, thus compensating for the insufficient level of GLU in NTS. Under such conditions, when infection appears in the periphery (e), limited sensory and immunosuppressive functions of the vagus nerve renders delayed detection of the infection. This may lead to the aforementioned significant increase in PGE2 in blood plasma. The inflammatory signal is transferred to the brain through the BBB and CVO (f) causing an increase in the GLU content in NTS, and then an apparent “normalization” of the neurotransmitter activity of the limbic system areas. The HPA axis is also activated. This model is supported by fact that PGE2 is necessary to cholinergic anti-inflammatory pathway functioning []
